# PTGR3
Organism: Homo sapiens

Complexes listed under this subunit:
- HT_SC_Cluster324: CRYZ, PTGR3, VAT1L [Compleat]
- PTGR3 x2 [PDB; PDB:7zej, PDB:2c0c, PDB:2x1h, PDB:2x7h, PDB:2wek]